MNXR106199: Resistance-Nodulation-Cell Division (RND)

Reaction: hydrogencarbonate [side 1] + Glutathionyl-leuc4 [side 1] + prostaglandin H2 [side 2] = hydrogencarbonate [side 2] + Glutathionyl-leuc4 [side 2] + prostaglandin H2 [side 1]
Mass and charge balanced. Transport between compartments.
Compounds:
- hydrogencarbonate (MNXM1094693; chebi:17544), CHO3, charge -1, SMILES [H]OC(=O)[O-]
- Glutathionyl-leuc4 (MNXM162246; biggM:HC02199)
- prostaglandin H2 (MNXM730289; chebi:57405), C20H31O5, charge -1, SMILES CCCCC[C@H](O)/C=C/[C@@H]1[C@@H](C/C=C\CCCC(=O)[O-])[C@@H]2C[C@H]1OO2
EC numbers: 2.A.60.1.5

The same reaction in each source database:
- BiGG r2302 (Resistance-Nodulation-Cell Division (RND)): Bicarbonate [extracellular] + Prostaglandin H2 [cytosol] + Glutathionyl-leuc4 [extracellular] = Bicarbonate [cytosol] + Prostaglandin H2 [extracellular] + Glutathionyl-leuc4 [cytosol]
